Drug: Tucatinib (USAN/INN)
KEGG drug D11141
Also called: Tukysa (TN)

Properties:
- Formula: C26H24N8O2
- Exact mass: 480.2022
- Mol weight: 480.52

Efficacy:
- Antineoplastic, Receptor tyrosine kinase inhibitor

Diseases:
- Breast cancer (HER2 positive)

Targets:
- ERBB2* (HER2, CD340) [HSA_VAR:2064v1]
- ERBB3 (HER3)

Pathways of the targets:
- MAPK signaling pathway (hsa04010)
- ErbB signaling pathway (hsa04012)
- PI3K-Akt signaling pathway (hsa04151)
- Pathways in cancer (hsa05200)
- Breast cancer (hsa05224)

Networks:
- Breast cancer (nt06270)

Metabolism:
- Enzyme: CYP2C8; CYP3A

Class:
- Antineoplastic
- DG01918  Tyrosine kinase inhibitor
- DG01917  Receptor tyrosine kinase inhibitor
- DG03158  HER2 inhibitor
- Metabolizing enzyme substrate
- DG02918  CYP2C8 substrate
- DG01633  CYP3A/CYP3A4 substrate

Classification:
- Anatomical Therapeutic Chemical (ATC) classification > L ANTINEOPLASTIC AND IMMUNOMODULATING AGENTS > L01 ANTINEOPLASTIC AGENTS > L01E PROTEIN KINASE INHIBITORS > L01EH Human epidermal growth factor receptor 2 (HER2) tyrosine kinase inhibitors > L01EH03 Tucatinib
- USP drug classification > Antineoplastics > Molecular Target Inhibitors > Multitargeted Kinase Inhibitors > Tucatinib
- Drug groups > Antineoplastic > DG01918  Tyrosine kinase inhibitor > DG01917  Receptor tyrosine kinase inhibitor > DG03158  HER2 inhibitor > DG03240  Tucatinib
- Drug groups > Metabolizing enzyme substrate > DG02918  CYP2C8 substrate > DG03240  Tucatinib
- Drug groups > Metabolizing enzyme substrate > DG01633  CYP3A/CYP3A4 substrate > DG03240  Tucatinib
- Drug classes > Antineoplastic > DG03158  HER2 inhibitor
- Target-based classification of drugs > Protein kinases > Receptor tyrosine kinases (RTK) > EGFR family > ERBB2* (HER2, CD340) [HSA_VAR:2064v1]
- Target-based classification of drugs > Protein kinases > Receptor tyrosine kinases (RTK) > EGFR family > ERBB3 (HER3)
- New drug approvals in the USA [br08319.html] > New molecular entities and new therapeutic biological products
- New drug approvals in Europe [br08329.html] > European public assessment reports (EPAR) authorised medicine
- New drug approvals in the USA, Europe and Japan [br08328.html] > Approval dates by FDA, EMA and PMDA
- Drug metabolizing enzymes and transporters [br08309.html] > Drug metabolizing enzymes
- Pharmacogenomic biomarkers [br08341.html] > Somatic variations in targeted cancer therapies

Comment:
- ATC code: L01EH03
- Chemical structure group: DG03240
- Product (DG03240): D11141<US>

Cross-references:
- CAS: 937263-43-9
- PubChem: 376219065
